MNXR130658: carboxypeptidase A

Reaction: Carbobenzoxy-Gly (MNXM163769) + L-tyrosine (MNXM76) = Carbobenzoxy-Gly-Tyr (MNXM167385) + H2O (WATER)
Not balanced or not checked.
Compounds:
- Carbobenzoxy-Gly (MNXM163769; sabiorkM:26763)
- L-tyrosine (MNXM76; chebi:58315), C9H11NO3, charge 0, SMILES [NH3+][C@@H](CC1=CC=C(O)C=C1)C(=O)[O-]
- Carbobenzoxy-Gly-Tyr (MNXM167385; sabiorkM:26765)
- H2O (WATER; mnx:WATER), H2O, charge 0, SMILES [H]O[H]
EC numbers: 3.4.17.1 (carboxypeptidase A); 3.4.17.15 (carboxypeptidase A2)

The same reaction in each source database:
- SABIO-RK 11625: H2O + Carbobenzoxy-Gly-Tyr = Tyrosine + Carbobenzoxy-Gly
